Increased, glucocorticoid receptor activity
Key event 1396, AOP-Wiki

Level of organisation: Molecular
Downstream events: Reduced levels of BDNF

Part of:
- Mental stress to depression (AOP 221, as molecular initiating event)
- Mental stress to agitation (AOP 222, as molecular initiating event)